Organism: Homo sapiens

Regulation collected from pathway and interaction resources:
- SMO (Protein smoothened) activates [this gene product] [SIGNOR; PMID 16885213, 23074268]
- RGS9 (Regulator of G protein signaling 9) activates (majority of sources) or inhibits [this gene product] [HPRD, KEGG, Wang; PMID 12119397]
- RHO (Rhodopsin) activates [this gene product] [KEGG, SIGNOR; PMID 8673138]
- SRC (Proto-oncogene tyrosine-protein kinase Src) acts on [this gene product] [dbPTM; PMID 11032890]
- Signalling regulators without a cited paper, each activates [this gene product]: GNB5, RGS9BP [Wang]
- Phosphorylation at Tyr142 by SRC [dbPTM; PMID 11032890]
- Binding partners, no direction known: GNB2 [Cui2007, Wang]; GNGT2 [Cui2007, Wang]; RGS16 [HINT, HPRD; PMID 10878019, 8917514]

Intercellular roles and location: intracellular, receptor

Target: GNAT1
Identifier: P11488
Protein name: Guanine nucleotide-binding protein G(t) subunit alpha-1